S-adenosyl-L-methionine biosynthesis in Streptomyces coelicolor (strain ATCC BAA-471 / A3(2) / M145)

Class: Amino-acid biosynthesis

Sub-pathway: S-adenosyl-L-methionine from L-methionine
Step 1 of 1: S-adenosylmethionine synthase, gene metK (SCO1476), UniProt Q9L0Y3, EC 2.5.1.6
  L-methionine + ATP + H2O = S-adenosyl-L-methionine + phosphate + diphosphate [RHEA:21080]
  Cofactors: Mg(2+), K(+)
  Location: Cytoplasm
  Function: Catalyzes the formation of S-adenosylmethionine (AdoMet) from methionine and ATP. The overall synthetic reaction is composed of two sequential steps, AdoMet formation and the subsequent tripolyphosphate hydrolysis which occurs prior to release of AdoMet from the enzyme.
  Evidence for the pathway: by sequence model
